MNXR122258: acyl-lipid omega-6 desaturase (cytochrome b5)

Reaction: 1,2-di-(9Z,12Z-octadecadienoyl)-sn-glycero-3-phosphocholine (MNXM6595) + 2 an oxidized b-type cytochrome (MNXM726594) + 2 H2O (WATER) = 2 a reduced b-type cytochrome (MNXM726611) + O2 (MNXM735438) + 1-(9Z)-octadecenoyl-2-(9Z,12Z)-octadecadienoyl-sn-glycero-3-phosphocholine (MNXM7973)
Not balanced or not checked.
Compounds:
- 1,2-di-(9Z,12Z-octadecadienoyl)-sn-glycero-3-phosphocholine (MNXM6595; chebi:42027), C44H80NO8P, charge 0, SMILES CCCCC/C=C\C/C=C\CCCCCCCC(=O)OC[C@H](COP(=O)([O-])OCC[N+](C)(C)C)OC(=O)CCCCCCC/C=C\C/C=C\CCCCC
- an oxidized b-type cytochrome (MNXM726594; metacycM:Cytochromes-B-Oxidized), C34H30FeN4O4*, charge -1, SMILES [*][Fe-]123N4C5=CC6=[N+]1C(=CC1=C(C=C)C(C)=C(C=C7C(C)=C(CCC(=O)[O-])C(=[N+]72)C=C4C(CCC(=O)[O-])=C5C)N13)C(C)=C6C=C
- H2O (WATER; mnx:WATER), H2O, charge 0, SMILES [H]O[H]
- a reduced b-type cytochrome (MNXM726611; metacycM:Cytochromes-B-Reduced), C34H30FeN4O4*, charge -2, SMILES [*][Fe-2]123N4C5=CC6=[N+]1C(=CC1=C(C=C)C(C)=C(C=C7C(C)=C(CCC(=O)[O-])C(=[N+]72)C=C4C(CCC(=O)[O-])=C5C)N13)C(C)=C6C=C
- O2 (MNXM735438; chebi:15379), O2, charge 0, SMILES O=O
- 1-(9Z)-octadecenoyl-2-(9Z,12Z)-octadecadienoyl-sn-glycero-3-phosphocholine (MNXM7973; chebi:74670), C44H82NO8P, charge 0, SMILES CCCCC/C=C\C/C=C\CCCCCCCC(=O)O[C@H](COC(=O)CCCCCCC/C=C\CCCCCCCC)COP(=O)([O-])OCC[N+](C)(C)C
EC numbers: 1.14.19.22 (acyl-lipid omega-6 desaturase (cytochrome b5))

The same reaction in each source database:
- MetaCyc RXN-8322: 1-oleoyl-2-linoleoyl-phosphatidylcholine + dioxygen + 2 a ferrocytochrome b5 + 2 H+ => phosphatidylcholine (1-18:2-2-18:2) + 2 H2O + 2 a ferricytochrome b5
